Organism: Proteus mirabilis (strain HI4320)

Member: Bifunctional polymyxin resistance protein ArnA, gene arnA (PMI1045), UniProt B4ETL7, EC 2.1.2.13, 1.1.1.305
  UDP-alpha-D-glucuronate + NAD(+) = UDP-beta-L-threo-pentopyranos-4-ulose + CO2 + NADH [RHEA:24702]
  UDP-4-amino-4-deoxy-beta-L-arabinose + (6R)-10-formyltetrahydrofolate = UDP-4-deoxy-4-formamido-beta-L-arabinose + (6S)-5,6,7,8-tetrahydrofolate + H(+) [RHEA:24706]
  Evidence for the pathway: by sequence model
Member: UDP-4-amino-4-deoxy-L-arabinose--oxoglutarate aminotransferase, gene arnB (PMI1043), UniProt B4ETL5, EC 2.6.1.87
  UDP-4-amino-4-deoxy-beta-L-arabinose + 2-oxoglutarate = UDP-beta-L-threo-pentopyranos-4-ulose + L-glutamate [RHEA:24710]
  Cofactors: pyridoxal 5'-phosphate
  Function: Catalyzes the conversion of UDP-4-keto-arabinose (UDP-Ara4O) to UDP-4-amino-4-deoxy-L-arabinose (UDP-L-Ara4N). The modified arabinose is attached to lipid A and is required for resistance to polymyxin and cationic antimicrobial peptides.
  Evidence for the pathway: by sequence model
Member: Undecaprenyl-phosphate 4-deoxy-4-formamido-L-arabinose transferase, gene arnC (PMI1044), UniProt B4ETL6, EC 2.4.2.53
  UDP-4-deoxy-4-formamido-beta-L-arabinose + di-trans,octa-cis-undecaprenyl phosphate = 4-deoxy-4-formamido-alpha-L-arabinopyranosyl di-trans,octa-cis-undecaprenyl phosphate + UDP [RHEA:27722]
  Location: Cell inner membrane; Multi-pass membrane protein
  Function: Catalyzes the transfer of 4-deoxy-4-formamido-L-arabinose from UDP to undecaprenyl phosphate. The modified arabinose is attached to lipid A and is required for resistance to polymyxin and cationic antimicrobial peptides.
  Evidence for the pathway: by sequence model
Member: Probable 4-deoxy-4-formamido-L-arabinose-phosphoundecaprenol deformylase ArnD, gene arnD (PMI1046), UniProt B4ETL8, EC 3.5.1.n3
  4-deoxy-4-formamido-alpha-L-arabinopyranosyl di-trans,octa-cis-undecaprenyl phosphate + H2O = 4-amino-4-deoxy-alpha-L-arabinopyranosyl di-trans,octa-cis-undecaprenyl phosphate + formate [RHEA:27734]
  Function: Catalyzes the deformylation of 4-deoxy-4-formamido-L-arabinose-phosphoundecaprenol to 4-amino-4-deoxy-L-arabinose-phosphoundecaprenol. The modified arabinose is attached to lipid A and is required for resistance to polymyxin and cationic antimicrobial peptides.
  Evidence for the pathway: by sequence model
Member: Probable 4-amino-4-deoxy-L-arabinose-phosphoundecaprenol flippase subunit ArnE, gene arnE (PMI1048), UniProt B4ETM0
  Location: Cell inner membrane; Multi-pass membrane protein
  Function: Translocates 4-amino-4-deoxy-L-arabinose-phosphoundecaprenol (alpha-L-Ara4N-phosphoundecaprenol) from the cytoplasmic to the periplasmic side of the inner membrane.
  Evidence for the pathway: by sequence model
Member: Probable 4-amino-4-deoxy-L-arabinose-phosphoundecaprenol flippase subunit ArnF, gene arnF (PMI1049), UniProt B4ETM1
  Location: Cell inner membrane; Multi-pass membrane protein
  Function: Translocates 4-amino-4-deoxy-L-arabinose-phosphoundecaprenol (alpha-L-Ara4N-phosphoundecaprenol) from the cytoplasmic to the periplasmic side of the inner membrane.
  Evidence for the pathway: by sequence model
Member: 2-dehydro-3-deoxyphosphooctonate aldolase, gene kdsA (PMI1090), UniProt B4EVS0, EC 2.5.1.55
  D-arabinose 5-phosphate + phosphoenolpyruvate + H2O = 3-deoxy-alpha-D-manno-2-octulosonate-8-phosphate + phosphate [RHEA:14053]
  Location: Cytoplasm
  Evidence for the pathway: by sequence model
Member: 3-deoxy-manno-octulosonate cytidylyltransferase, gene kdsB (PMI0722), UniProt B4ET34, EC 2.7.7.38
  3-deoxy-alpha-D-manno-oct-2-ulosonate + CTP = CMP-3-deoxy-beta-D-manno-octulosonate + diphosphate [RHEA:23448]
  Location: Cytoplasm
  Evidence for the pathway: by sequence model

Pathway: lipopolysaccharide biosynthesis (bacterial outer membrane biogenesis) in Proteus mirabilis (strain HI4320).
